Pathway figure: Proposed model for lipid rafts involvement in receptor-mediated cell death
Paper: Role of Cholesterol and Lipid Rafts in Cancer Signaling: A Promising Therapeutic Opportunity?. Rosa Vona, et al. Front Cell Dev Biol. 2021;9:622908. PMC8017202, F5
Possible Homo sapiens genes, matched automatically to the figure's text: TNFSF10, TNF, FAS, FASN, TNFRSF1A

Caption: Proposed model for lipid rafts involvement in receptor-mediated cell death. According to the model proposed by , engagement of membrane death receptors within lipid rafts promotes their aggregation and the subsequent activation of cell death signaling pathway. Destruction of lipid rafts by cholesterol lowering (e.g., MβCD treatment) inhibits cancer cell death. By contrast, favoring the recruitment of death receptor within lipid rafts (e.g., perifosine or edelfosine treatment), the activation of death signals is favored. Modified from ,; .
